tsc22d3 (ZFIN:ZDB-GENE-040426-1433)
GO-CAM causal activity model. Organism: Danio rerio.

Annotated activities:
- tsc22d3 acts causally upstream of or within brain development [PMID 23665588]
- tsc22d3 acts causally upstream of or within dorsal/ventral pattern formation [PMID 23665588]
- tsc22d3 acts causally upstream of or within positive regulation of BMP signaling pathway [PMID 23665588]